Reactions with no subsystem in Burkholderia cenocepacia (part 5 of 5)
Subsystem of Fang2011 - Genome-scale metabolic network of Burkholderia cenocepacia (iKF1028) (BioModels MODEL1507180051), a genome-scale metabolic model of Burkholderia cenocepacia. It holds 755 reactions.

- NAD+ + 3-Phospho-D-glycerate → NADH + H+ + 3-Phosphonooxypyruvate in the cytosol. 3-Phospho-D-glycerate:NAD+ 2-oxidoreductase, no gene assigned.
- ATP + AMP ⇌ 2 ADP in the cytosol. ATP:AMP phosphotransferase, no gene assigned.
- H2O + CO2 ⇌ H+ + HCO3- in the cytosol. HCO3 equilibration reaction, no gene assigned.
- H+ + HCO3- + Cyanate ⇌ CO2 + Carbamate in the cytosol. Cyanate C-N-lyase, no gene assigned.
- NADP+ + 2 H+ + Isocitrate ⇌ NADPH + Oxalosuccinate in the cytosol. Isocitrate:NADP+ oxidoreductase (decarboxylating), no gene assigned.
- Cobalt-precorrin 8 ⇌ Cobyrinate in the cytosol. Cobalt-precorrin 8 >=< Cobyrinate, no gene assigned.
- H2O + Oxygen + Pyridoxamine ⇌ NH3 + H2O2 + H+ + Pyridoxal in the cytosol. Pyridoxamine:oxygen oxidoreductase (deaminating), no gene assigned.
- ATP + Pyridoxal → ADP + Pyridoxal phosphate + H+ in the cytosol. ATP:pyridoxal 5'-phosphotransferase, no gene assigned.
- 2-Oxohept-3-enedioate ⇌ 2-Hydroxyhepta-2,4-dienedioate in the cytosol. 2-Oxohept-3-enedioate >=< 2-Hydroxyhepta-2,4-dienedioate, no gene assigned.
- ADP + H+ + 2-Deoxy-D-ribose 5-phosphate ⇌ ATP + Deoxyribose in the cytosol. 2-Deoxy-D-ribose 5-phosphate + ADP >=< Deoxyribose + ATP, no gene assigned.
- ATP + CoA + Propanoate → Diphosphate + AMP + Propanoyl-CoA in the cytosol. Propanoate:CoA ligase (AMP-forming), no gene assigned.
- ATP + 3 H+ + beta-D-Fructose 6-phosphate → ADP + beta-D-Fructose 1,6-bisphosphate in the cytosol. ATP:D-fructose-6-phosphate 1-phosphotransferase, no gene assigned.
- H2O + Allantoate → Urea + (-)-Ureidoglycolate in the cytosol. Allantoate amidinohydrolase, no gene assigned.
- H2O + (-)-Ureidoglycolate → CO2 + 2 NH3 + Glyoxylate in the cytosol. Ureidoglycolate amidohydrolase (decarboxylating), no gene assigned.
- 2 Glyoxylate + H+ → CO2 + 2-Hydroxy-3-oxopropanoate in the cytosol. Glyoxylate carboxy-lyase (dimerizing), no gene assigned.
- 2 H+ + 2 O2.- → Oxygen + H2O2 in the cytosol. Superoxide:superoxide oxidoreductase, no gene assigned.
- Oxygen + Catechol → cis,cis-Muconate in the cytosol. Catechol:oxygen 1,2-oxidoreductase(decyclizing), no gene assigned.
- NADPH + H+ + Precorrin 6X → NADP+ + Precorrin 6Y in the cytosol. Precorrin-6Y:NADP+ oxidoreductase (R), no gene assigned.
- ATP + Shikimate → ADP + H+ + Shikimate 3-phosphate in the cytosol. ATP:shikimate 3-phosphotransferase, no gene assigned.
- L-Lactate + Ubiquinone-8 → Pyruvate + Ubiquinol-8 in the cytosol. L-LACD2, no gene assigned.
- ATP + Pyridoxamine → ADP + H+ + Pyridoxamine phosphate in the cytosol. ATP:pyridoxal 5'-phosphotransferase, no gene assigned.
- H2O + Oxygen + Pyridoxamine phosphate → NH3 + Pyridoxal phosphate + H2O2 + H+ in the cytosol. Pyridoxamine-5'-phosphate:oxygen oxidoreductase (deaminating), no gene assigned.
- NAD+ + 4-Hydroxy-L-proline → NADH + H+ + L-1-Pyrroline-3-hydroxy-5-carboxylate in the cytosol. 4-Hydroxy-L-proline:NAD+ 5-oxidoreductase, no gene assigned.
- 2 H2O + NAD+ + L-1-Pyrroline-3-hydroxy-5-carboxylate → NADH + H+ + L-erythro-4-Hydroxyglutamate in the cytosol. L-1-Pyrroline-3-hydroxy-5-carboxylate:NAD+ oxidoreductase, no gene assigned.
- NADH + Oxygen + 4-Hydroxyphenylacetate → H2O + NAD+ + 3,4-Dihydroxyphenylacetate in the cytosol. 4-Hydroxyphenylacetate,NADH:oxygen oxidoreductase (3-hydroxylating), no gene assigned.
- Oxygen + 3,4-Dihydroxyphenylacetate ⇌ 2 H+ + 2-Hydroxy-5-carboxymethylmuconate semialdehyde in the cytosol. 3,4-Dihydroxyphenylacetate:oxygen 2,3-oxidoreductase (decyclizing), no gene assigned.
- H2O + NAD+ + 2-Hydroxy-5-carboxymethylmuconate semialdehyde ⇌ NADH + H+ + 5-Carboxymethyl-2-hydroxymuconate in the cytosol. 5-Carboxymethyl-2-hydroxymuconic-semialdehyde:NAD+ oxidoreductase, no gene assigned.
- 5-Carboxymethyl-2-hydroxymuconate → 5-Carboxy-2-oxohept-3-enedioate in the cytosol. 5-Carboxymethyl-2-hydroxymuconatedelta2,delta4-2-oxo,delta3-isomerase, no gene assigned.
- 5-Carboxy-2-oxohept-3-enedioate → CO2 + 2-Hydroxyhepta-2,4-dienedioate in the cytosol. 5-Oxopent-3-ene-1,2,5-tricarboxylate carboxy-lyase, no gene assigned.
- 2 H2O + ATP + 5-Oxoproline → ADP + Orthophosphate + L-Glutamate in the cytosol. 5-Oxoproline amidohydrolase (ATP-hydrolysing), no gene assigned.
- Isocitrate → Succinate + Glyoxylate in the cytosol. Isocitrate glyoxylate-lyase, no gene assigned.
- H2O + ATP → ADP + Orthophosphate + H+ in the cytosol. ATP maintenance requirement, no gene assigned.
- H2O + NAD+ + IMP → NADH + H+ + Xanthosine 5'-phosphate in the cytosol. IMP:NAD+ oxidoreductase, no gene assigned.
- H2O + Xanthosine 5'-phosphate → Orthophosphate + Xanthosine in the cytosol. Xanthosine 5'-phosphate phosphohydrolase, no gene assigned.
- H2O + Xanthosine → D-Ribose + Xanthine in the cytosol. Xanthosine ribohydrolase, no gene assigned.
- ATP + NH3 + Xanthosine 5'-phosphate → Diphosphate + AMP + H+ + GMP in the cytosol. Xanthosine-5'-phosphate:ammonia ligase (AMP-forming), no gene assigned.
- 2 NADH + (S)-3-Hydroxy-3-methylglutaryl-CoA → 2 NAD+ + CoA + (S)-Mevalonate in the cytosol. (S)-Mevalonate:NAD+ oxidoreductase (CoA-acetylating) (R), no gene assigned.
- H2O + NADP+ + L-Valine → NADPH + NH3 + 3-Methyl-2-oxobutanoate in the cytosol. L-Valine:NADP+ oxidoreductase (deaminating), no gene assigned.
- D-4-Hydroxy-2-oxoglutarate → Pyruvate + Glyoxylate + 2 H+ in the cytosol. D-4-Hydroxy-2-oxoglutarate glyoxylate-lyase, no gene assigned.
- H2O + Diphosphate → 2 Orthophosphate + H+ in the cytosol. Pyrophosphate phosphohydrolase, no gene assigned.
- H2O + 2-Phosphoglycolate → Orthophosphate + Glycolate in the cytosol. 2-Phosphoglycolate phosphohydrolase, no gene assigned.
- H2O + NAD+ + Glycolaldehyde ⇌ NADH + 2 H+ + Glycolate in the cytosol. Glycolaldehyde:NAD+ oxidoreductase, no gene assigned.
- Oxygen + Glycolate → H2O2 + Glyoxylate in the cytosol. (S)-2-Hydroxy-acid:oxygen 2-oxidoreductase, no gene assigned.
- NH4+ → NH3 + H+ in the cytosol. NH4+-NH3 equilibration, no gene assigned.
- Sedoheptulose 7-phosphate → D-Glycero-D-manno-heptose 7-phosphate in the cytosol. Sedoheptulose 7-phosphate >=< D-Glycero-D-manno-heptose 7-phosphate, no gene assigned.
- ATP + D-Glycero-D-manno-heptose 7-phosphate → ADP + H+ + D-Glycero-D-manno-heptose 1,7-bisphosphate in the cytosol. ATP + D-Glycero-D-manno-heptose 7-phosphate >=< ADP +D-Glycero-D-manno-heptose 1,7-bisphosphate, no gene assigned.
- H2O + D-Glycero-D-manno-heptose 1,7-bisphosphate → Orthophosphate + D-Glycero-D-manno-heptose 1-phosphate in the cytosol. D-Glycero-D-manno-heptose 1,7-bisphosphate + H2O >=<D-Glycero-D-manno-heptose 1-phosphate + Orthophosphate, no gene assigned.
- ATP + H+ + D-Glycero-D-manno-heptose 1-phosphate → Diphosphate + ADP-D-glycero-D-manno-heptose in the cytosol. ATP + D-Glycero-D-manno-heptose 1-phosphate >=< Pyrophosphate +ADP-D-glycero-D-manno-heptose, no gene assigned.
- ADP-D-glycero-D-manno-heptose → ADP-L-glycero-D-manno-heptose in the cytosol. ADP-D-glycero-D-manno-heptose 6-epimerase, no gene assigned.
- NADPH + H+ + 2-Acetolactate → NADP+ + 2,3-Dihydroxy-3-methylbutanoate in the cytosol. 2,3-Dihydroxy-3-methylbutanoate:NADP+ oxidoreductase (isomerizing), no gene assigned.
- ATP + 2-Dehydro-3-deoxy-D-gluconate → ADP + H+ + 2-Dehydro-3-deoxy-6-phospho-D-gluconate in the cytosol. ATP:2-dehydro-3-deoxy-D-gluconate 6-phosphotransferase, no gene assigned.
- H2O + 4-Guanidinobutanamide → NH3 + 4-Guanidinobutanoate in the cytosol. 4-Guanidinobutanamide amidohydrolase, no gene assigned.
- H2O + GTP + 4 H+ → Formamidopyrimidine nucleoside triphosphate in the cytosol. GTP 7,8-8,9-dihydrolase, no gene assigned.
- H2O + Formamidopyrimidine nucleoside triphosphate → Formate + H+ + 2,5-Diaminopyrimidine nucleoside triphosphate in the cytosol. Formamidopyrimidine nucleoside triphosphate 7,8-8,9-dihydrolase, no gene assigned.
- 2,5-Diaminopyrimidine nucleoside triphosphate → 2,5-Diamino-6-(5'-triphosphoryl-3',4'-trihydroxy-2'-oxopentyl)-amino-4-oxopyrimidine in the cytosol. GTP 7,8-8,9-dihydrolase, no gene assigned.
- 2,5-Diamino-6-(5'-triphosphoryl-3',4'-trihydroxy-2'-oxopentyl)-amino-4-oxopyrimidine → H2O + 3 H+ + 2-Amino-4-hydroxy-6-(erythro-1,2,3-trihydroxypropyl)dihydropteridine triphosphate in the cytosol. 2-Amino-4-hydroxy-6-(erythro-1,2,3-trihydroxypropyl)dihydropteridine triphosphate 7,8-8,9-dihydrolase (R), no gene assigned.
- 3 H2O + 2-Amino-4-hydroxy-6-(erythro-1,2,3-trihydroxypropyl)dihydropteridine triphosphate → 3 Orthophosphate + H+ + Dihydroneopterin phosphate in the cytosol. 2-Amino-4-hydroxy-6-(erythro-1,2,3-trihydroxypropyl)dihydropteridine triphosphate + H2O >=<Dihydroneopterin phosphate + Pyrophosphate, no gene assigned.
- H2O + Dihydroneopterin phosphate → Orthophosphate + 2-Amino-4-hydroxy-6-(D-erythro-1,2,3-trihydroxypropyl)-7,8-dihydropteridine in the cytosol. Dihydroneopterin phosphate +H2O -< 2-Amino-4-hydroxy-6-(D-erythro-1,2,3-trihydroxypropyl)-7,8-dihydropteridine + Orthophosphate, no gene assigned.
- 2-Amino-4-hydroxy-6-(D-erythro-1,2,3-trihydroxypropyl)-7,8-dihydropteridine → H+ + Glycolaldehyde + 2-Amino-4-hydroxy-6-hydroxymethyl-7,8-dihydropteridine in the cytosol. 2-Amino-4-hydroxy-6-(D-erythro-1,2,3-trihydroxypropyl)-7,8-dihydropteridine glycolaldehyde-lyase, no gene assigned.
- ATP + 2-Amino-4-hydroxy-6-hydroxymethyl-7,8-dihydropteridine → AMP + H+ + 2-Amino-7,8-dihydro-4-hydroxy-6-(diphosphooxymethyl)pteridine in the cytosol. ATP:2-amino-4-hydroxy-6-hydroxymethyl-7,8-dihydropteridine6'-pyrophosphotransferase, no gene assigned.
- ATP + N-((R)-Pantothenoyl)-L-cysteine → ADP + 2 H+ + (R)-4'-Phosphopantothenoyl-L-cysteine in the cytosol. ATP:pantothenate 4'-phosphotransferase, no gene assigned.
- NADH + H+ + Ubiquinone-8 → NAD+ + Ubiquinol-8 in the cytosol. NADH5, no gene assigned.
- H2O + 3 H+ + Phosphoribosyl-ATP → Diphosphate + Phosphoribosyl-AMP in the cytosol. Phosphoribosyl-ATP pyrophosphohydrolase, no gene assigned.
- H2O + Phosphoribosyl-AMP → 4 H+ + 5-(5-Phospho-D-ribosylaminoformimino)-1-(5-phosphoribosyl)-imidazole-4-carboxamide in the cytosol. Phosphoribosyl-AMP 1,6-hydrolase, no gene assigned.
- 5-(5-Phospho-D-ribosylaminoformimino)-1-(5-phosphoribosyl)-imidazole-4-carboxamide ⇌ N-(5'-Phospho-D-1'-ribulosylformimino)-5-amino-1-(5''-phospho-D-ribosyl)-4-imidazolecarboxamide in the cytosol. N-(5'-Phospho-D-ribosylformimino)-5-amino-1-(5''-phospho-D-ribosyl)-4-imidazolecarboxamide ketol-isomerase, no gene assigned.
- NAD+ + NADPH → NADH + NADP+ in the cytosol. NAD transhydrogenase, no gene assigned.
- NADP+ + Reduced FMN → NADPH + FMN + H+ in the cytosol. FMNH2:NADP+ oxidoreductase, no gene assigned.
- H2O + N-Succinyl-LL-2,6-diaminoheptanedioate → Succinate + LL-2,6-Diaminoheptanedioate in the cytosol. N-Succinyl-LL-2,6-diaminoheptanedioate amidohydrolase, no gene assigned.
- LL-2,6-Diaminoheptanedioate ⇌ meso-2,6-Diaminoheptanedioate in the cytosol. LL-2,6-Diaminoheptanedioate 2-epimerase, no gene assigned.
- H+ + meso-2,6-Diaminoheptanedioate → CO2 + L-Lysine in the cytosol. meso-2,6-Diaminoheptanedioate carboxy-lyase, no gene assigned.
- H2O + L-Formylkynurenine → Formate + H+ + L-Kynurenine in the cytosol. N-Formyl-L-kynurenine amidohydrolase, no gene assigned.
- 3-Hydroxypropionyl-CoA → H2O + Propenoyl-CoA in the cytosol. 3-Hydroxypropionyl-CoA hydro-lyase, no gene assigned.
- H2O + (R)-S-Lactoylglutathione → Glutathione + H+ + (R)-Lactate in the cytosol. S-(2-Hydroxyacyl)glutathione hydrolase, no gene assigned.
- (R)-Lactate + Ubiquinone-8 → Pyruvate + Ubiquinol-8 in the cytosol. LDH_D2, no gene assigned.
- H2O + N2-Acetyl-L-ornithine → Acetate + L-Ornithine in the cytosol. N2-Acetyl-L-ornithine amidohydrolase, no gene assigned.
- L-Ornithine → CO2 + Putrescine in the cytosol. L-Ornithine carboxy-lyase, no gene assigned.
- L-Ornithine → NH3 + H+ + L-Proline in the cytosol. L-Ornithine ammonia-lyase(cyclizing), no gene assigned.
- H2O + 3-Hydroxy-L-kynurenine → L-Alanine + 3-Hydroxyanthranilate in the cytosol. 3-Hydroxy-L-kynurenine hydrolase, no gene assigned.
- Oxygen + 3-Hydroxyanthranilate → 2-Amino-3-carboxymuconate semialdehyde in the cytosol. 3-Hydroxyanthranilate:oxygen 3,4-oxidoreductase (decyclizing), no gene assigned.
- 2-Amino-3-carboxymuconate semialdehyde → CO2 + 2-Aminomuconate semialdehyde in the cytosol. 2-Amino-3-carboxymuconate semialdehyde carboxy-lyase, no gene assigned.
- H2O + NAD+ + 2-Aminomuconate semialdehyde → NADH + H+ + 2-Aminomuconate in the cytosol. 2-Aminomuconate semialdehyde:NAD+ 6-oxidoreductase, no gene assigned.
- H2O + 2-Aminomuconate → NH3 + (Z)-5-Oxohex-2-enedioate in the cytosol. 2-Aminomuconate + H2O >=< (Z)-5-Oxohex-2-enedioate + NH3, no gene assigned.
- (Z)-5-Oxohex-2-enedioate → CO2 + 2-Hydroxy-2,4-pentadienoate in the cytosol. 4-Oxalocrotonate carboxy-lyase, no gene assigned.
- H2O + 2-Hydroxy-2,4-pentadienoate → 4-Hydroxy-2-oxopentanoate in the cytosol. 2-Hydroxy-2,4-pentadienoate + H2O >=< 4-Hydroxy-2-oxopentanoate, no gene assigned.
- ATP + H+ + Nicotinamide D-ribonucleotide → NAD+ + Diphosphate in the cytosol. ATP:nicotinamide-nucleotide adenylyltransferase, no gene assigned.
- H2O + N-Ribosylnicotinamide → H+ + D-Ribose + Nicotinamide in the cytosol. N-Ribosylnicotinamide ribohydrolase, no gene assigned.
- H2O + Nicotinamide → NH3 + Nicotinate in the cytosol. Nicotinamide amidohydrolase, no gene assigned.
- ATP + Cobinamide → Triphosphate + Adenosyl cobinamide in the cytosol. ATP:cobinamide Cobeta-adenosyltransferase, no gene assigned.
- ATP + Adenosyl cobinamide → ADP + H+ + Adenosyl cobinamide phosphate in the cytosol. Adenosyl cobinamide + ATP >=< Adenosyl cobinamide phosphate + ADP, no gene assigned.
- H2O + N-Acetyl-D-glucosamine 6-phosphate → Acetate + D-Glucosamine 6-phosphate in the cytosol. N-Acetyl-D-glucosamine-6-phosphate amidohydrolase, no gene assigned.
- H2O + dGMP → Orthophosphate + Deoxyguanosine in the cytosol. 2'-Deoxyguanosine 5'-monophosphate phosphohydrolase, no gene assigned.
- (S)-3-Hydroxy-3-methylglutaryl-CoA → Acetyl-CoA + 5 H+ + Acetoacetate in the cytosol. hydroxymethylglutaryl-CoA lyase, no gene assigned.
- Kievitone hydrate → H2O + Kievitone in the cytosol. Kievitone-hydrate hydro-lyase, no gene assigned.
- 3 H2O + GTP → Diphosphate + Formate + 2 H+ + 2,5-Diamino-6-hydroxy-4-(5'-phosphoribosylamino)-pyrimidine in the cytosol. GTP cyclohydrolase II (25drapp), no gene assigned.
- H2O + H+ + 2,5-Diamino-6-hydroxy-4-(5'-phosphoribosylamino)-pyrimidine → 5-Amino-6-(5'-phosphoribosylamino)uracil + NH4+ in the cytosol. DHPPDA2, no gene assigned.
- NADPH + H+ + 5-Amino-6-(5'-phosphoribosylamino)uracil → NADP+ + 5-Amino-6-(5'-phosphoribitylamino)uracil in the cytosol. 5-Amino-6-(5-phosphoribitylamino)uracil:NADP+ 1'-oxidoreductase (R), no gene assigned.
- H2O + 5-Amino-6-(5'-phosphoribitylamino)uracil → Orthophosphate + 4-(1-D-Ribitylamino)-5-amino-2,6-dihydroxypyrimidine in the cytosol. PMDPHT, no gene assigned.
- ATP + Thiamin → ADP + H+ + Thiamin monophosphate in the cytosol. ATP:thiamine phosphotransferase, no gene assigned.
- H2O + O-Phospho-L-serine → Orthophosphate + L-Serine in the cytosol. L-O-Phosphoserine phosphohydrolase, no gene assigned.
- H+ + Malonate → CO2 + Acetate in the cytosol. malonate decarboxylase, no gene assigned.
- NADPH + Ubiquinone-8 → NADP+ + semiquinone-8 in the cytosol. quinone oxidoreductase, no gene assigned.
- NAD+ + Reduced FMN → NADH + FMN + H+ in the cytosol. FMNH2:NAD+ oxidoreductase, no gene assigned.
- NAD+ + Dihydrolipoamide → NADH + H+ + Lipoamide in the cytosol. 2-oxoglutarate dehydrogenase, lipoamidedehydrogenase compone, no gene assigned.
- Lipoamide + 2-Oxoadipate → CO2 + S-Glutaryldihydrolipoamide in the cytosol. 2-Oxoadipate:lipoamde 2-oxidoreductase(decarboxylating andacceptor-succinylating), no gene assigned.
- H2O + IMP → Orthophosphate + Inosine in the cytosol. Inosine 5'-monophosphate phosphohydrolase, no gene assigned.
- H2O + L-Cystathionine → Pyruvate + L-Homocysteine + NH4+ in the cytosol. L-Cystathionine L-homocysteine-lyase (deaminating), no gene assigned.
- ATP + D-Fructose 1-phosphate → ADP + H+ + D-Fructose 1,6-bisphosphate in the cytosol. fructose-1-phosphate kinase, no gene assigned.
- ATP + 2,3-Dihydroxybenzoate → Diphosphate + (2,3-Dihydroxybenzoyl)adenylate in the cytosol. ATP:2,3-dihydroxybenzoate adenylyltransferase, no gene assigned.
- H2O + Cytidine → NH3 + Uridine in the cytosol. Cytidine aminohydrolase, no gene assigned.
- ATP + 4-Amino-5-hydroxymethyl-2-methylpyrimidine → ADP + H+ + 4-Amino-2-methyl-5-phosphomethylpyrimidine in the cytosol. ATP:4-amino-5-hydroxymethyl-2-methylpyrimidine 5-phosphotransferase, no gene assigned.
- ATP + 4-Amino-2-methyl-5-phosphomethylpyrimidine → ADP + 2-Methyl-4-amino-5-hydroxymethylpyrimidine diphosphate in the cytosol. ATP:4-amino-2-methyl-5-phosphomethylpyrimidine phosphotransferase, no gene assigned.
- H+ + 4-Methyl-5-(2-phosphoethyl)-thiazole + 2-Methyl-4-amino-5-hydroxymethylpyrimidine diphosphate → Diphosphate + Thiamin monophosphate in the cytosol. 2-Methyl-4-amino-5-hydroxymethylpyrimidine-diphosphate:4-methyl-5-(2-phosphoethyl)-thiazole2-methyl-4-aminopyridine-5-methenyltransferase, no gene assigned.
- ATP + NAD+ → NADP+ + ADP + H+ in the cytosol. ATP:NAD+ 2'-phosphotransferase, no gene assigned.
- ATP + L-Homoserine → ADP + H+ + O-Phospho-L-homoserine in the cytosol. ATP:L-homoserine O-phosphotransferase, no gene assigned.
- H2O + O-Phospho-L-homoserine → Orthophosphate + L-Threonine in the cytosol. O-Phospho-L-homoserine phospho-lyase (adding water), no gene assigned.
- NAD+ + L-Threonine → NADH + H+ + L-2-Amino-3-oxobutanoate in the cytosol. L-Threonine:NAD+ oxidoreductase, no gene assigned.
- L-Threonine → NH3 + H+ + 2-Oxobutanoate in the cytosol. L-threonine ammonia-lyase, no gene assigned.
- Oxygen + Orthophosphate + 2-Oxobutanoate → H2O + CO2 + Propanoyl phosphate in the cytosol. 2-Oxobutanoate + Orthophosphate + Oxygen --< Propanoyl phosphate +CO2 + H2O, no gene assigned.
- N-(5-Phospho-D-ribosyl)anthranilate → 1-(2-Carboxyphenylamino)-1'-deoxy-D-ribulose 5'-phosphate in the cytosol. N-(5-Phospho-beta-D-ribosyl)anthranilate ketol-isomerase, no gene assigned.
- H+ + 1-(2-Carboxyphenylamino)-1'-deoxy-D-ribulose 5'-phosphate → H2O + CO2 + Indoleglycerol phosphate in the cytosol. 1-(2-Carboxyphenylamino)-1-deoxy-D-ribulose-5-phosphatecarboxy-lyase(cyclizing), no gene assigned.
- 2,5-Dihydro-5-oxofuran-2-acetate → 2-Oxo-2,3-dihydrofuran-5-acetate in the cytosol. 2-Oxo-2,5-dihydrofuran-5-acetate delta3-delat2-isomerase, no gene assigned.
- H2O + 2-Oxo-2,3-dihydrofuran-5-acetate → H+ + 3-Oxoadipate in the cytosol. 4-Carboxymethylbut-3-en-4-olide enol-lactonohydrolase, no gene assigned.
- Dihydrolipoamide + 2-Methylbutanoyl-CoA → CoA + S-(2-Methylbutanoyl)-dihydrolipoamide in the cytosol. 2-Methylbutanoyl-CoA + Dihydrolipoamide >=<S-(2-Methylbutanoyl)-dihydrolipoamide + CoA, no gene assigned.
- H+ + Orotidine 5'-phosphate → CO2 + UMP in the cytosol. Orotidine-5'-phosphate carboxy-lyase, no gene assigned.
- H2O + Cytosine → NH3 + Uracil in the cytosol. Cytosine aminohydrolase, no gene assigned.
- ATP + D-Gluconic acid → ADP + H+ + 6-Phospho-D-gluconate in the cytosol. ATP:D-Gluconate 6-phosphotransferase, no gene assigned.
- FAD + 3-Methylbutanoyl-CoA → FADH2 + 3-Methylcrotonyl-CoA in the cytosol. isovaleryl-coA dehydrogenase, no gene assigned.
- 2 H2O2 → 2 H2O + Oxygen in the cytosol. Hydorogen-peroxide:hydrogen-peroxide oxidoreductase, no gene assigned.
- H2O + AMP → Orthophosphate + Adenosine in the cytosol. Adenosine 5'-monophosphate phosphohydrolase, no gene assigned.
- (6R)-6-(L-erythro-1,2-Dihydroxypropyl)-5,6,7,8-tetrahydro-4a-hydroxypterin → H2O + (6R)-6-(L-erythro-1,2-Dihydroxypropyl)-7,8-dihydro-6H-pterin in the cytosol. 4a-hydroxytetrahydrobiopterin hydro-lyase, no gene assigned.
- 4-Amino-5-hydroxymethyl-2-methylpyrimidine → Aminoimidazole ribotide in the cytosol. 4-Amino-5-hydroxymethyl-2-methylpyrimidine >=<Aminoimidazole ribotide, no gene assigned.
- NAD+ + D-Galactose → NADH + D-Galactono-1,4-lactone in the cytosol. D-Galactose:NAD+ 1-oxidoreductase, no gene assigned.
- H2O + D-Galactono-1,4-lactone ⇌ D-Galactonate in the cytosol. D-Galactono-1,4-lactone hydroxyacylhydrolase, no gene assigned.
- D-Galactonate → H2O + 2-Dehydro-3-deoxy-D-galactonate in the cytosol. D-Galactonate hydro-lyase, no gene assigned.
- ATP + 2-Dehydro-3-deoxy-D-galactonate → ADP + H+ + 2-Dehydro-3-deoxy-D-galactonate 6-phosphate in the cytosol. ATP:2-dehydro-3-deoxy-galactonokinase, no gene assigned.
- 2-Dehydro-3-deoxy-D-galactonate 6-phosphate → Pyruvate + D-Glyceraldehyde 3-phosphate in the cytosol. 2-Dehydro-3-deoxy-D-galactonate-6-phosphateD-glyceraldehyde-3-phosphate-lyase, no gene assigned.
- ATP + H+ + D-Glucose 1-phosphate → Diphosphate + ADPglucose in the cytosol. ATP:alpha-D-glucose-1-phosphate adenyltransferase, no gene assigned.
- ADPglucose → ADP + H+ + Glycogen in the cytosol. glycogen synthase (ADPGlc), no gene assigned.
- Dihydrolipoamide + 2-Methylpropanoyl-CoA → CoA + S-(2-Methylpropanoyl)-dihydrolipoamide in the cytosol. 2-Methylpropanoyl-CoA + Dihydrolipoamide >=<S-(2-Methylpropanoyl)-dihydrolipoamide + CoA, no gene assigned.
- Oxygen + (S)-Dihydroorotate → H2O2 + Orotate in the cytosol. (S)-Dihydroorotate:oxygen oxidoreductase, no gene assigned.
- ATP + D-Glycerate → ADP + H+ + 3-Phospho-D-glycerate in the cytosol. ATP:(R)-glycerate 3-phosphotransferase, no gene assigned.
- NAD+ + CoA + 2-Methyl-3-oxopropanoate → NADH + CO2 + Propanoyl-CoA in the cytosol. 2-Methyl-3-oxopropanoate:NAD+ oxidoreductase (CoA-propanoylating), no gene assigned.
- ATP + Pantetheine → ADP + H+ + Pantetheine 4'-phosphate in the cytosol. ATP:pantothenate 4'-phosphotransferase, no gene assigned.
- H2O + AMP → D-Ribose 5-phosphate + Adenine in the cytosol. AMP phosphoribohydrolase, no gene assigned.
- (R)-2,3-Dihydroxy-3-methylbutanoate → H2O + 3-Methyl-2-oxobutanoate in the cytosol. (R)-2,3-Dihydroxy-3-methylbutanoate hydro-lyase, no gene assigned.
- CoA + 2-Methylacetoacetyl-CoA → Acetyl-CoA + Propanoyl-CoA in the cytosol. Propanoyl-CoA:acetyl-CoA C-acyltransferase (R), no gene assigned.
- H+ + 2,5-Dihydro-5-oxofuran-2-acetate → cis,cis-Muconate in the cytosol. 2,5-Dihydro-5-oxofuran-2-acetate lyase (decyclizing), no gene assigned.
- ATP + H+ + alpha-D-Glucose → ADP + D-Glucose 6-phosphate in the cytosol. ATP:D-glucose 6-phosphotransferase, no gene assigned.
- H2O + 2-Oxohept-3-enedioate → 2,4-Dihydroxyhept-2-enedioate in the cytosol. 2-Oxohept-3-enedioate + H2O >=< 2,4-Dihydroxyhept-2-enedioate, no gene assigned.
- 2,4-Dihydroxyhept-2-enedioate → Pyruvate + Succinate semialdehyde in the cytosol. Succinate semialdehyde + Pyruvate >=< 2,4-Dihydroxyhept-2-enedioate (R), no gene assigned.
- H2O + dCMP → Orthophosphate + Deoxycytidine in the cytosol. 2'-Deoxycytidine 5'-monophosphate phosphohydrolase, no gene assigned.
- H2O + Deoxycytidine → NH3 + Deoxyuridine in the cytosol. Deoxycytidine aminohydrolase, no gene assigned.
- ATP + Sulfate + H+ → Diphosphate + Adenylylsulfate in the cytosol. ATP:sulfate adenylyltransferase, no gene assigned.
- ATP + Adenylylsulfate → ADP + 3'-Phosphoadenylyl sulfate + H+ in the cytosol. ATP:adenylylsulfate 3'-phosphotransferase, no gene assigned.
- ATP + GTP → AMP + H+ + Guanosine 3'-diphosphate 5'-triphosphate in the cytosol. ATP:GTP 3'-pyrophosphotransferase, no gene assigned.
- H2O + Guanosine 3'-diphosphate 5'-triphosphate → Orthophosphate + H+ + Guanosine 3',5'-bis(diphosphate) in the cytosol. Guanosine 3'-diphosphate 5'-triphosphate 5'-phosphohydrolase, no gene assigned.
- H2O + Guanosine 3',5'-bis(diphosphate) → Diphosphate + GDP in the cytosol. Guanosine-3',5'-bis(diphosphate) 3'-pyrophosphohydrolase, no gene assigned.
- H2O2 + 2 H+ + 2 Ferrocytochrome c → 2 H2O + 2 Ferricytochrome c in the cytosol. cytochrome-c peroxidase, no gene assigned.